EC 2.4.1.155: alpha-1,6-mannosyl-glycoprotein 6-beta-N-acetylglucosaminyltransferase (BRENDA) (part 2 of 3)
Reaction: UDP-N-acetyl-D-glucosamine + 6-(2-[N-acetyl-beta-D-glucosaminyl]-alpha-D-mannosyl)-beta-D-mannosyl-R = UDP + 6-(2,6-bis[N-acetyl-beta-D-glucosaminyl]-alpha-D-mannosyl)-beta-D-mannosyl-R

Fang, H.; Huang, W.; Xu, Y.Y.; Shen, Z.H.; Wu, C.Q.; Qiao, S.Y.; Xu, Y.; Yu, L.; Chen, H.L. Blocking of N-acetylglucosaminyltransferase V induces cellular endoplasmic reticulum stress in human hepatocarcinoma 7721 cells (2006), Cell Res., 16, 82-92.
Organisms: Homo sapiens
Natural substrates and products: N-acetylglucosaminyltransferase V is a key enzyme in the formation of branching of asparagine-linked oligosaccharides and is strongly linked to tumor invasion and metastasis. Blocking of GnT-V expression impairs functions of chaperones and N-glycan-synthesizing enzymes, which causes unfolded protein response in vivo
Source tissue: H-7721 cell
Application: medicine (GnT-V is a potential target for tumor treatment)
Names used: GnT-V; N-acetylglucosaminyltransferase V

Nakahara, S.; Saito, T.; Kondo, N.; Moriwaki, K.; Noda, K.; Ihara, S.; Takahashi, M.; Ide, Y.; Gu, J.; Inohara, H.; Katayama, T.; Tohyama, M.; Kubo, T.; Taniguchi, N.; Miyoshi, E. A secreted type of beta1,6 N-acetylglucosaminyltransferase V (GnT-V), a novel angiogenesis inducer, is regulated by gamma-secretase (2006), FASEB J., 20, 2451-2459.
Organisms: Homo sapiens
Natural substrates and products: additional information; comment, then products: GnT-V is cleaved at the transmembrane region by gamma-secretase, and this might control tumor angiogenesis (not stated)
Substrates and products: GnT-V is cleaved at the transmembrane region by gamma-secretase, and this might control tumor angiogenesis; products: (not stated)
Localisation: Golgi apparatus
Source tissue: MIA PaCa-2 cell
Post-translational modification: proteolytic modification Golgi-resident GnT-V is cleaved mainly in the transmembrane region by gamma-secretase, followed by its secretion
Application: medicine a selective inhibitor for this GnT-V secretion, a gamma-secretase inhibitor, could provide a useful strategy for the inhibition of tumor angiogenesis and progression
Names used: GnT-V

Inamori, K.; Gu, J.; Ohira, M.; Kawasaki, A.; Nakamura, Y.; Nakagawa, T.; Kondo, A.; Miyoshi, E.; Nakagawara, A.; Taniguchi, N. High expression of N-acetylglucosaminyltransferase V in favorable neuroblastomas: Involvement of its effect on apoptosis (2006), FEBS Lett., 580, 627-632.
Organisms: Homo sapiens
Source tissue: neuroblastoma cell (higher expression of GnT-V is correlated with a favorable prognosis for neuroblastoma patients. GnT-V may cause these tumors to regress by increasing their susceptibility to apoptosis)
Application: medicine (higher expression of GnT-V is correlated with a favorable prognosis for neuroblastoma patients. GnT-V may cause these tumors to regress by increasing their susceptibility to apoptosis)
Names used: GnT-V; N-acetylglucosaminyltransferase V

Ito, Y.; Akinaga, A.; Yamanaka, K.; Nakagawa, T.; Kondo, A.; Dickson, R.B.; Lin, C.Y.; Miyauchi, A.; Taniguchi, N.; Miyoshi, E. Co-expression of matriptase and N-acetylglucosaminyltransferase V in thyroid cancer tissues - its possible role in prolonged stability in vivo by aberrant glycosylation (2006), Glycobiology, 16, 368-374.
Organisms: Homo sapiens
Natural substrates and products: UDP-N-acetyl-D-glucosamine + 6-(2-[N-acetyl-beta-D-glucosaminyl]-alpha-D-mannosyl)-beta-D-mannosyl-R; comment, then products: catalyzes the formation of beta-1-6 GlcNAc branches on asparagine-linked oligosaccharides, which is directly linked to tumorigenesis UDP + 6-(2,6-bis[N-acetyl-beta-D-glucosaminyl]-alpha-D-mannosyl)-beta-D-mannosyl-R
Substrates and products: UDP-N-acetyl-D-glucosamine + 6-(2-[N-acetyl-beta-D-glucosaminyl]-alpha-D-mannosyl)-beta-D-mannosyl-R catalyzes the formation of beta-1-6 GlcNAc branches on asparagine-linked oligosaccharides, which is directly linked to tumorigenesis; products: UDP + 6-(2,6-bis[N-acetyl-beta-D-glucosaminyl]-alpha-D-mannosyl)-beta-D-mannosyl-R
Source tissue: anaplastic thyroid cancer cell observed in 6/28 cases; follicular thyroid cancer cell oberserved in 10/23 cases; not expressed in normal thyroid tissue; papillary thyroid cancer cell observed in 66/68 cases
Application: medicine prognosis of thyroid carcinoma after surgery is not correlated with the expression GnT-V because the levels of expression is quite low in anaplastic (undifferentiated) carcinomas
Names used: GnT-V; UDP-N-acetylglucosamine:a-mannoside beta-1,6-N-acetylglucosaminyltransferase

Zhao, Y.; Nakagawa, T.; Itoh, S.; Inamori, K.; Isaji, T.; Kariya, Y.; Kondo, A.; Miyoshi, E.; Miyazaki, K.; Kawasaki, N.; Taniguchi, N.; Gu, J. N-acetylglucosaminyltransferase III antagonizes the effect of N-acetylglucosaminyltransferase V on alpha3beta1 integrin-mediated cell migration (2006), J. Biol. Chem., 281, 32122-32130.
Organisms: Homo sapiens
Natural substrates and products: UDP-N-acetyl-D-glucosamine + 6-(2-[N-acetyl-beta-D-glucosaminyl]-alpha-D-mannosyl)-beta-D-mannosyl-R -> UDP + 6-(2,6-bis[N-acetyl-beta-D-glucosaminyl]-alpha-D-mannosyl)-beta-D-mannosyl-R (GnTIII competes with GnT-V for the modification of integrin alpha3 subunit in living cells. This competition results in the inhibition of alpha3beta1 integrin-mediated cell migration induced by GnT-V)
Cloning: MKN45 cells are transfected with GnT-III, GnT-V, or both, respectively

Macnaughtan, M.A.; Kamar, M.; Alvarez-Manilla, G.; Venot, A.; Glushka, J.; Pierce, J.M.; Prestegard, J.H. NMR structural characterization of substrates bound to N-acetylglucosaminyltransferase V (2007), J. Mol. Biol., 366, 1266-1281.
Organisms: Homo sapiens
Protein: recombinant
Substrates and products: NMR structural characterization of substrates bound to N-acetylglucosaminyltransferase V
Names used: GnT-V; N-acetylglucosaminyltransferase V

Guo, P.; Chen, H.J.; Wang, Q.Y.; Chen, H.L. Down regulation of N-acetylglucosaminyltransferase V facilitates all-transretinoic acid to induce apoptosis of human hepatocarcinoma cells (2006), Mol. Cell. Biochem., 284, 103-110.
Organisms: Homo sapiens
Natural substrates and products: down regulation of N-acetylglucosaminyltransferase V facilitates all-transretinoic acid to induce apoptosis of human hepatocarcinoma cells
Source tissue: hepatoma cell
Names used: GnT-V

Chakraborty, A.K.; Pawelek, J. beta1,6-Branched oligosaccharides regulate melanin content and motility in macrophage-melanoma fusion hybrids (2007), Melanoma Res., 17, 9-16.
Organisms: Mus musculus
Natural substrates and products: UDP-N-acetyl-D-glucosamine + 6-(2-[N-acetyl-beta-D-glucosaminyl]-alpha-D-mannosyl)-beta-D-mannosyl-R -> UDP + 6-(2,6-bis[N-acetyl-beta-D-glucosaminyl]-alpha-D-mannosyl)-beta-D-mannosyl-R
Substrates and products: lysosomal-associated membrane protein-1 + UDP-N-acetyl-D-glucosamine -> ? (LAMP-1); tyrosinase + UDP-N-acetyl-D-glucosamine -> ?; tyrosinase-related protein-1 + UDP-N-acetyl-D-glucosamine -> ? (TYRP-1); tyrosinase-related protein-2 + UDP-N-acetyl-D-glucosamine -> ? (TYRP-2)
Inhibitors (-): beta1,4-N-acetylglucosaminyltransferase-III (competitive inhibitor)
Source tissue: 94-H48 cell (melanotic hybrid cell); 95-H1 cell (melanotic hybrid cell); melanoma cell (parental mouse melanoma cell S91 6neo)
Application: medicine (GnT-III transfection into highly pigmented, highly metastatic macrophage-melanoma fusion hybrids resulted in the suppression of both melanogenesis and motility)
Names used: beta1,6-N-acetylglucosaminyltransferase-V; glycosyltransferase; GnT-V

Tsui, K.H.; Chang, P.L.; Feng, T.H.; Chung, L.C.; Sung, H.C.; Juang, H.H. Evaluating the function of matriptase and N-acetylglucosaminyltransferase V in prostate cancer metastasis (2008), Anticancer Res., 28, 1993-1999.
Organisms: Homo sapiens
Natural substrates and products: UDP-N-acetyl-D-glucosamine + 6-(2-[N-acetyl-beta-D-glucosaminyl]-alpha-D-mannosyl)-beta-D-mannosyl-R -> UDP + 6-(2,6-bis[N-acetyl-beta-D-glucosaminyl]-alpha-D-mannosyl)-beta-D-mannosyl-R
Inhibitors (-): PC-MGAT5si (a MGAT5 knock-down vector is used for animal studies in mice)
Source tissue: CA-HPV-10 cell; DU-145 cell; liver; LNCaP cell; PC-3 cell; PC-J cell; PZ-HPV-7 cell
Cloning: into the pGEM-Teasy vector and subcloned into the pcDNA3 expression vector
Application: medicine (MGAT5 is important in the metastasis of prostate cancer)
Names used: alpha-1,6-mannosyl-glycoprotein 6-beta-N-acetylglucosaminyltransferase; beta1,6-N-acetylglucosaminyltransferase; Mgat5; N-acetylglucosaminyltransferase V

Li, J.; Wang, X.M.; Wang, Q.; Yang, M.; Feng, X.C.; Shen, Z.H. Down-regulation of N-acetylglucosaminyltransferase-V induces ER stress by changing glycosylation and function of GLUT1 (2007), Arch. Biochem. Biophys., 463, 102-109.
Organisms: Homo sapiens
Natural substrates and products: UDP-N-acetyl-D-glucosamine + 6-(2-[N-acetyl-beta-D-glucosaminyl]-alpha-D-mannosyl)-beta-D-mannosyl-R -> UDP + 6-(2,6-bis[N-acetyl-beta-D-glucosaminyl]-alpha-D-mannosyl)-beta-D-mannosyl-R
Inhibitors (-): antisense GnT-V
Source tissue: Hep-G2 cell; Huh-7 cell
Application: medicine (the study demonstrates the effect of down-regulating GnT-V on glucose uptake and provides a new mechanistic link between GnT-V and GLUT1, since ER stress may cause apoptosis of tumor cells, selective modulation of GLUT1 may be a useful pro-apoptotic strategy for liver or other cancers)
Names used: GnT-V; N-acetylglucosaminyltransferase-V

Yamamoto, E.; Ino, K.; Miyoshi, E.; Shibata, K.; Takahashi, N.; Kajiyama, H.; Nawa, A.; Nomura, S.; Nagasaka, T.; Kikkawa, F. Expression of N-acetylglucosaminyltransferase V in endometrial cancer correlates with poor prognosis (2007), Br. J. Cancer, 97, 1538-1544.
Organisms: Homo sapiens
Natural substrates and products: UDP-N-acetyl-D-glucosamine + 6-(2-[N-acetyl-beta-D-glucosaminyl]-alpha-D-mannosyl)-beta-D-mannosyl-R -> UDP + 6-(2,6-bis[N-acetyl-beta-D-glucosaminyl]-alpha-D-mannosyl)-beta-D-mannosyl-R
Source tissue: choriocarcinoma cell; endometrioid carcinoma cell (endometrial endometrioid adenocarcinoma cell); JAR cell; uterine smooth muscle cell line (UtSMC, CC-2562)
Post-translational modification: glycoprotein
Molecular weight: 110000 Da (determined by Western blot analysis)
Application: medicine (high GnT-V expression is correlated with impaired clinical outcome in endometrial cancer patients, GnT-V is an independent prognostic factor for progression-free survival)
Names used: GnT-V; N-acetylglucosaminyltransferase V

Yang, X.; Li, J.; Geng, M. N-acetylglucosaminyltransferase V modifies TrKA protein, regulates the receptor function (2008), Cell. Mol. Neurobiol., 28, 663-670.
Organisms: Homo sapiens
Natural substrates and products: UDP-N-acetyl-D-glucosamine + 6-(2-[N-acetyl-beta-D-glucosaminyl]-alpha-D-mannosyl)-beta-D-mannosyl-R -> UDP + 6-(2,6-bis[N-acetyl-beta-D-glucosaminyl]-alpha-D-mannosyl)-beta-D-mannosyl-R
Molecular weight: 84570 Da (determined by SDS-PAGE and Western Blot analysis)
Cloning: into the pcDNA3 vector for transfection of rat pheochromocytoma cells, PC12
Application: pharmacology (the work is a step toward intriguing innovative therapeutic strategies for trials currently in consider with glycosyltransferase in neurodegenerative disorders)
Names used: GnT-V; Mgat5; N-acetylglucosaminyltransferase V

Yamamoto, E.; Ino, K.; Miyoshi, E.; Inamori, K.I.; Abe, A.; Sumigama, S.; Iwase, A.; Kajiyama, H.; Shibata, K.; Nawa, A.; Kikkawa, F. N-acetylglucosaminyltransferase V regulates extravillous trophoblast invasion through glycosylation of alpha5beta1 integrin (2009), Endocrinology, 150, 990-999.
Organisms: Homo sapiens
Natural substrates and products: UDP-N-acetyl-D-glucosamine + 6-(2-[N-acetyl-beta-D-glucosaminyl]-alpha-D-mannosyl)-beta-D-mannosyl-R -> UDP + 6-(2,6-bis[N-acetyl-beta-D-glucosaminyl]-alpha-D-mannosyl)-beta-D-mannosyl-R
Inhibitors (-): siRNA
Localisation: cytoplasm (cytoplasm of extravillous trophoblast in the anchoring villi)
Source tissue: extravillous trophoblast; HTR-8/SVneo cell; JAR cell; placenta
Molecular weight: 100000 Da (determined by SDS-PAGE and Western Blot analysis)
Names used: GnT-V; N-acetylglucosaminyltransferase V

Cheung, P.; Pawling, J.; Partridge, E.A.; Sukhu, B.; Grynpas, M.; Dennis, J.W. Metabolic homeostasis and tissue renewal are dependent on beta1,6GlcNAc-branched N-glycans (2007), Glycobiology, 17, 828-837.
Organisms: Mus musculus
Natural substrates and products: UDP-N-acetyl-D-glucosamine + 6-(2-[N-acetyl-beta-D-glucosaminyl]-alpha-D-mannosyl)-beta-D-mannosyl-R -> UDP + 6-(2,6-bis[N-acetyl-beta-D-glucosaminyl]-alpha-D-mannosyl)-beta-D-mannosyl-R
Source tissue: fibroblast; MEF cell; muscle; satellite cell
Application: medicine (conditional expression of beta1,6GlcNAc-branched N-glycans in postnatal tissues promotes anabolic metabolism and tissue renewal by adapting cellular sensitivities to growth and arrest cues)
Names used: beta1,6-N-acetylglucosaminyltransferase V; Mgat5

Kyan, A.; Kamimura, N.; Hagisawa, S.; Hatakeyama, S.; Koie, T.; Yoneyama, T.; Arai, Y.; Nakagawa, H.; Nishimura, S.; Miyoshi, E.; Hashimoto, Y.; Ohyama, C. Positive expressions of N-acetylglucosaminyltransferase-V (GnT-V) and beta1-6 branching N-linked oligosaccharides in human testicular germ cells diminish during malignant transformation and progression (2008), Int. J. Oncol., 32, 129-134.
Organisms: Homo sapiens
Natural substrates and products: UDP-N-acetyl-D-glucosamine + 6-(2-[N-acetyl-beta-D-glucosaminyl]-alpha-D-mannosyl)-beta-D-mannosyl-R -> UDP + 6-(2,6-bis[N-acetyl-beta-D-glucosaminyl]-alpha-D-mannosyl)-beta-D-mannosyl-R
Source tissue: germ cell (testicular germ cell); seminoma cell; testis
Application: medicine (GnT-V and beta1-6 branching N-linked oligosaccharide expressions are downregulated during carcinogenesis and progression of human testicular germ cell tumors, GnT-V may be a promising recurrence predictor for stage I non-seminomatous germ cell tumors)
Names used: GnT-V; N-acetylglucosaminyltransferase-V

Abbott, K.L.; Aoki, K.; Lim, J.M.; Porterfield, M.; Johnson, R.; ORegan, R.M.; Wells, L.; Tiemeyer, M.; Pierce, M. Targeted glycoproteomic identification of biomarkers for human breast carcinoma (2008), J. Proteome Res., 7, 1470-1480.
Organisms: Homo sapiens
Natural substrates and products: UDP-N-acetyl-D-glucosamine + 6-(2-[N-acetyl-beta-D-glucosaminyl]-alpha-D-mannosyl)-beta-D-mannosyl-R -> UDP + 6-(2,6-bis[N-acetyl-beta-D-glucosaminyl]-alpha-D-mannosyl)-beta-D-mannosyl-R
Source tissue: breast cancer cell; breast epithelium
Application: medicine (a simple glycoproteomic strategy to identify the glycoproteins from breast tissue that bind to the lectin L-phytohemagglutinin is developed)
Names used: glycosyltransferase; GnT-V; GnT-Va; N-acetylglucosaminyltransferase-Va

Chakraborty, D.; Chakraborty, A.K. Evidence for tyrosinase as a beta1,6 branch containing glycoprotein: substrate of GnT-V (2008), Life Sci., 83, 260-263.
Organisms: Mus musculus
Natural substrates and products: UDP-N-acetyl-D-glucosamine + 6-(2-[N-acetyl-beta-D-glucosaminyl]-alpha-D-mannosyl)-beta-D-mannosyl-R -> UDP + 6-(2,6-bis[N-acetyl-beta-D-glucosaminyl]-alpha-D-mannosyl)-beta-D-mannosyl-R
Substrates and products: lysosome-associated membrane protein-1 + UDP-N-acetyl-D-glucosamine -> ? (LAMP-1); tyrosinase + UDP-N-acetyl-D-glucosamine -> ?
Inhibitors (-): beta1,6-N-acetylglucosaminyltransferase III (GnT-III, competitive inhibitor)
Localisation: Golgi apparatus
Source tissue: 95-H1 cell (melanotic hybrid cell); melanoma cell (parental mouse melanoma cell S91 6neo)
Names used: beta1,6-N-acetylglucosaminyltransferase V; GnT-V

Zhao, Y.; Li, J.; Xing, Y.; Wang, J.; Lu, C.; Xin, X.; Geng, M. N-acetylglucosaminyltransferase V mediates cell migration and invasion of mouse mammary tumor cells 4TO7 via RhoA and Rac1 signaling pathway (2008), Mol. Cell. Biochem., 309, 199-208.
Organisms: Mus musculus
Natural substrates and products: UDP-N-acetyl-D-glucosamine + 6-(2-[N-acetyl-beta-D-glucosaminyl]-alpha-D-mannosyl)-beta-D-mannosyl-R -> UDP + 6-(2,6-bis[N-acetyl-beta-D-glucosaminyl]-alpha-D-mannosyl)-beta-D-mannosyl-R
Inhibitors (-): siRNA (three RNAi sequences are designed, based on the mouse GnT-V cDNA sequence)
Source tissue: 4TO7 cell (mouse mammary tumor cell line)
Names used: GnT-V; Mgat5; N-acetylglucosaminyltransferase V

Kim, Y.S.; Hwang, S.Y.; Kang, H.Y.; Sohn, H.; Oh, S.; Kim, J.Y.; Yoo, J.S.; Kim, Y.H.; Kim, C.H.; Jeon, J.H.; Lee, J.M.; Kang, H.A.; Miyoshi, E.; Taniguchi, N.; Yoo, H.S.; Ko, J.H. Functional proteomics study reveals that N-acetylglucosaminyltransferase V reinforces the invasive/metastatic potential of colon cancer through aberrant glycosylation on tissue inhibitor of metalloproteinase-1 (2008), Mol. Cell. Proteomics, 7, 1-14.
Organisms: Homo sapiens
Natural substrates and products: UDP-N-acetyl-D-glucosamine + 6-(2-[N-acetyl-beta-D-glucosaminyl]-alpha-D-mannosyl)-beta-D-mannosyl-R -> UDP + 6-(2,6-bis[N-acetyl-beta-D-glucosaminyl]-alpha-D-mannosyl)-beta-D-mannosyl-R
Substrates and products: alpha-1-antitrypsin precursor + UDP-N-acetyl-D-glucosamine -> ? (identified target protein for GnT-V in human colon cancer cell WiDr); angiotensinogen preproprotein + UDP-N-acetyl-D-glucosamine -> ? (identified target protein for GnT-V in human colon cancer cell WiDr); beta-N-acetylhexosaminidase A + UDP-N-acetyl-D-glucosamine -> ? (identified target protein for GnT-V in human colon cancer cell WiDr); cathepsin D preproprotein + UDP-N-acetyl-D-glucosamine -> ? (identified target protein for GnT-V in human colon cancer cell WiDr); cathepsin X precursor + UDP-N-acetyl-D-glucosamine -> ? (identified target protein for GnT-V in human colon cancer cell WiDr); DDR1 variant protein + UDP-N-acetyl-D-glucosamine -> ? (identified target protein for GnT-V in human colon cancer cell WiDr); dipeptidyl peptidase 7 preproprotein + UDP-N-acetyl-D-glucosamine -> ? (identified target protein for GnT-V in human colon cancer cell WiDr); discoidin receptor tyrosine kinase + UDP-N-acetyl-D-glucosamine -> ? (identified target protein for GnT-V in human colon cancer cell WiDr); dystroglycan 1 precursor + UDP-N-acetyl-D-glucosamine -> ? (identified target protein for GnT-V in human colon cancer cell WiDr); galectin 3 binding protein + UDP-N-acetyl-D-glucosamine -> ? (identified target protein for GnT-V in human colon cancer cell WiDr); granulin isoform 1 precursor + UDP-N-acetyl-D-glucosamine -> ? (identified target protein for GnT-V in human colon cancer cell WiDr); heat shock protein 70 kDa protein 8 isoform 1 + UDP-N-acetyl-D-glucosamine -> ? (identified target protein for GnT-V in human colon cancer cell WiDr); heat shock protein gp96 precursor + UDP-N-acetyl-D-glucosamine -> ? (identified target protein for GnT-V in human colon cancer cell WiDr); heparan sulfate proteoglycan perlecan + UDP-N-acetyl-D-glucosamine -> ? (identified target protein for GnT-V in human colon cancer cell WiDr); hexosaminidase B preproprotein + UDP-N-acetyl-D-glucosamine -> ? (identified target protein for GnT-V in human colon cancer cell WiDr); human Fc binding protein + UDP-N-acetyl-D-glucosamine -> ? (identified target protein for GnT-V in human colon cancer cell WiDr); Ig kappa chain V-III + UDP-N-acetyl-D-glucosamine -> ? (identified target protein for GnT-V in human colon cancer cell WiDr); laminin gamma1 precursor + UDP-N-acetyl-D-glucosamine -> ? (identified target protein for GnT-V in human colon cancer cell WiDr); legumain preproprotein + UDP-N-acetyl-D-glucosamine -> ? (identified target protein for GnT-V in human colon cancer cell WiDr); met proto-oncogene + UDP-N-acetyl-D-glucosamine -> ? (identified target protein for GnT-V in human colon cancer cell WiDr); N-acetylgalactosamine-6-sulfatase + UDP-N-acetyl-D-glucosamine -> ? (identified target protein for GnT-V in human colon cancer cell WiDr); N-acetylglucosamine-6-sulfatase + UDP-N-acetyl-D-glucosamine -> ? (identified target protein for GnT-V in human colon cancer cell WiDr); prosaposin + UDP-N-acetyl-D-glucosamine -> ? (identified target protein for GnT-V in human colon cancer cell WiDr); protective protein for beta-galactosidase + UDP-N-acetyl-D-glucosamine -> ? (identified target protein for GnT-V in human colon cancer cell WiDr); protein tyrosine phosphatase kappa + UDP-N-acetyl-D-glucosamine -> ? (identified target protein for GnT-V in human colon cancer cell WiDr); protein-tyrosine kinase-related receptor PTK7 + UDP-N-acetyl-D-glucosamine -> ? (identified target protein for GnT-V in human colon cancer cell WiDr); ribonuclease T2 precursor + UDP-N-acetyl-D-glucosamine -> ? (identified target protein for GnT-V in human colon cancer cell WiDr); tissue inhibitor of metalloproteinase-1 + UDP-N-acetyl-D-glucosamine -> ? (identified target protein for GnT-V in human colon cancer cell WiDr); tumor-associated calcium signal transducer 1 + UDP-N-acetyl-D-glucosamine -> ? (identified target protein for GnT-V in human colon cancer cell WiDr); Zn-alpha-2-glycoprotein + UDP-N-acetyl-D-glucosamine -> ? (identified target protein for GnT-V in human colon cancer cell WiDr)
Source tissue: WiDr cell
Cloning: a recombinant vector MGAT5-pCXNneo is constructed for transfection of WiDr cells
Application: medicine (knowledge of the biological behavior of metalloproteinases and tissue inhibitor of metalloproteinases and the roles in various diseases have an eventual goal of therapeutic uses and clinical trials of anti-cancer agents)
Names used: GnT-V; N-acetylglucosaminyltransferase V

Guo, H.B.; Nairn, A.; Harris, K.; Randolph, M.; Alvarez-Manilla, G.; Moremen, K.; Pierce, M. Loss of expression of N-acetylglucosaminyltransferase Va results in altered gene expression of glycosyltransferases and galectins (2008), FEBS Lett., 582, 527-535.
Organisms: Mus musculus
Specific activity: no activity in GnT-Va knockout mice; 0.00000003 µmol/min/mg (heart, wild-type mice); 0.0000006 µmol/min/mg (brain, wild-type mice); 0.000001 µmol/min/mg (spleen, wild-type mice); 0.0000012 µmol/min/mg (liver, wild-type mice); 0.00000133 µmol/min/mg (kidney, wild-type mice); 0.00000275 µmol/min/mg (intestine, wild-type mice)
Function: malfunction (N-acetylglucosaminyltransferase Va knockout mice, aberrant expression of several N-glycan structures, decrease in tumor progression)
Source tissue: brain; embryonic fibroblast cell line; heart; intestine; kidney; liver; MEF cell; spleen
Variants: N-acetylglucosaminyltransferase Va knockout mice, aberrant expression of several N-glycan structures, decrease in tumor progression
Names used: GnT-Va; N-acetylglucosaminyltransferase Va

Soleimani, L.; Roder, J.; Dennis, J.; Lipina, T. Beta N-acetylglucosaminyltransferase V (Mgat5) deficiency reduces the depression-like phenotype in mice (2008), Genes Brain Behav., 7, 334-343.
Organisms: Mus musculus
Function: malfunction Mgat5 knockout mice, change in depression-like behaviour, decrease in immobility time in the forced swim test and the tail suspension test, no response to antidepressant treatment, altered social behavior in males
Variants: Mgat5 knockout mice, change in depression-like behaviour, decrease in immobility duration in tests of depression, no response to antidepressant treatment, altered social behavior in males
Names used: beta N-acetylglucosaminyltransferase V; Golgi UCD-GlcNAc:N-acetylglucosaminyltransferase 5; Mgat5

Guo, H.B.; Johnson, H.; Randolph, M.; Lee, I.; Pierce, M. Knockdown of GnT-Va expression inhibits ligand-induced downregulation of the epidermal growth factor receptor and intracellular signaling by inhibiting receptor endocytosis (2009), Glycobiology, 19, 547-559.
Organisms: Homo sapiens
Expression: selective knockdown of GnT-Va expression, inhibition of ligand-induced downregulation of the epidermal growth factor receptor and intracellular signaling by inhibiting receptor endocytosis
Source tissue: fibrosarcoma cell line; MDA-MB-231 cell
Names used: GnT-Va

Alvarez-Manilla, G.; Troupe, K.; Fleming, M.; Martinez-Uribe, E.; Pierce, M. Comparison of the substrate specificities and catalytic properties of the sister N-acetylglucosaminyltransferases, GnT-V and GnT-Vb (IX) (2010), Glycobiology, 20, 166-174.
Organisms: Homo sapiens
Substrates and products: UDP-N-acetyl-D-glucosamine + Ac-Val-Glu-Pro-(GlcNAcbeta(1-2)Manalpha1-O-)Thr-Ala-Val-NH2 -> UDP + Ac-Val-Glu-Pro-(GlcNAcbeta(1-2)[GlcNAcbeta(1-6)]Manalpha1-O-)Thr-Ala-Val-NH2; UDP-N-acetyl-D-glucosamine + GlcNAcbeta(1-2)Manalpha(1-2)Glc-O-octyl -> UDP + GlcNAcbeta(1-2)[GlcNAcbeta(1-6)]Manalpha(1-2)Glc-O-octyl; UDP-N-acetyl-D-glucosamine + GlcNAcbeta(1-2)Manalpha(1-3)[GlcNAcbeta(1-2)Manalpha(1-6)]Manbeta(1-4)GlcNAcbeta(1-4)GlcNAc -> UDP + GlcNAcbeta(1-2)[GlcNAcbeta(1-6)]Manalpha(1-3)[GlcNACbeta(1-2)Manalpha(1-6)]Manbeta(1-4)GlcNAcbeta(1-4)GlcNAc; UDP-N-acetyl-D-glucosamine + GlcNAcbeta(1-2)Manalpha1-O-benzyl -> UDP + GlcNAcbeta(1-2)[GlcNAcbeta(1-6)]Manalpha1-O-benzyl; UDP-N-acetyl-D-glucosamine + [GlcNAcbeta(1-2)][GlcNAcbeta(1-6)]Manalpha(1-3)[GlcNAcbeta(1-2)Manalpha(1-6)]Manbeta(1-4)GlcNAcbeta(1-4)GlcNAc -> UDP + [GlcNAcbeta(1-2)][GlcNAcbeta(1-6)]Manalpha(1-3)[[GlcNAcbeta(1-2)][GlcNAcbeta(1-6)]Manalpha(1-6)]Manbeta(1-4)GlcNAcbeta(1-4)GlcNAc
Metals and ions: Mn2+ (10mM, 4-fold stimulated enzyme activity); Mn2+ (decrease in enzyme activity)
Activators (+): NaCl (up to 0.2 M, increase in enzyme activity)
Inhibitors (-): Ba2+ (30% of maximal activity); Ca2+ (20% of maximal activity; 35% of maximal activity); Cu2+ (30% of maximal activity); EDTA (10% of maximal activity in absence of any cation and in presence in EDTA); Fe2+ (15% of maximal activity); Mg2+ (50% of maximal activity); 20% of maximal activity in absence of any 2+ cation; NaCl (more than 0.2 M, decrease in enzyme acitivty; more than 50 mM, decrease in enzyme acitivty); Ni2+ (15% of maximal activity); Zn2+ (10% of maximal activity)
KM: 0.05 mM for Ac-Val-Glu-Pro-(GlcNAcbeta(1-2)Manalpha1-O-)Thr-Ala-Val-NH2; 0.53 mM for GlcNAcbeta(1-2)Manalpha(1-2)Glc-O-octyl; 0.56 mM for UDP-N-acetyl-D-glucosamine; 0.61 mM for GlcNAcbeta(1-2)Manalpha1-O-benzyl; 0.88 mM for GlcNAcbeta(1-2)Manalpha1-O-benzyl; 1.11 mM for Ac-Val-Glu-Pro-(GlcNAcbeta(1-2)Manalpha1-O-)Thr-Ala-Val-NH2; 1.62 mM for UDP-N-acetyl-D-glucosamine; 1.82 mM for GlcNAcbeta(1-2)Manalpha(1-2)Glc-O-octyl
pH optimum: 8
pH range: 6.5-7
Temperature optimum: 37 °C
Cloning: transfection in HEK-293 cells
Purification: nickel column chromatography
Names used: GnT-IX; GnT-V; GnT-VB; N-acetylglucosaminyltransferase V; N-acetylglucosaminyltransferase-Vb

Kasuya, T.; Jung, J.; Kadoya, H.; Matsuzaki, T.; Tatemastu, K.; Okajima, T.; Miyoshi, E.; Tanizawa, K.; Kuroda, S. In vivo delivery of bio-nanocapsules displaying L4-PHA isolectin to malignant tumors overexpressing N-acetylglucosaminyltransferase V (2008), Hum. Gene Ther., 19, 887-895.
Organisms: Homo sapiens
Function: malfunction (overexpressed in malignant tumors)
Expression: overexpressed in malignant tumors
Source tissue: MKN-45 cell; WiDr cell
Names used: GnT-V; N-acetylglucosaminyltransferase V

Pinho, S.S.; Reis, C.A.; Paredes, J.; Magalhaes, A.M.; Ferreira, A.C.; Figueiredo, J.; Xiaogang, W.; Carneiro, F.; Gaertner, F.; Seruca, R. The role of N-acetylglucosaminyltransferase III and V in the post-transcriptional modifications of E-cadherin (2009), Hum. Mol. Genet., 18, 2599-2608.
Organisms: Homo sapiens
Function: malfunction (associated with increase metastasis)
Source tissue: MCF-7 cell; MDA-MB-435 cell
Names used: GnT-V; Mgat5; N-acetylglucosaminyltransferase V

Chen, H.L.; Li, C.F.; Grigorian, A.; Tian, W.; Demetriou, M. T cell receptor signaling co-regulates multiple Golgi genes to enhance N-glycan branching (2009), J. Biol. Chem., 284, 32454-32461.
Organisms: Homo sapiens
Function: metabolism (part of N-glycan pathway)
Expression: up-regulated (increased expression after anti-CD3 stimulation)
Source tissue: JURKAT cell; PBMC cell line
Names used: Mgat5; N-acetylglucosaminyltransferase V

Wang, C.; Li, Z.; Yang, Z.; Zhao, H.; Yang, Y.; Chen, K.; Cai, X.; Wang, L.; Shi, Y.; Qiu, S.; Fan, J.; Zha, X. The effect of receptor protein tyrosine phosphatase kappa on the change of cell adhesion and proliferation induced by N-acetylglucosaminyltransferase V (2010), J. Cell. Biochem., 109, 113-123.
Organisms: Homo sapiens
Function: physiological function (tumor progression)
Localisation: cytoplasm
Source tissue: LoVo cell; SMMC-7721 cell
Variants: overexpression of GnT-V, change in glycosylation of receptor protein tyrosine phosphatase kappa, decrease of cell calcium-independent adhesion, increase of tyrosine phosphorylation level of beta-catenin
Application: medicine (possible decrease of human hepatoma SMMC-7721 cell adhesion)
Names used: GnT-V; N-acetylglucsaminyltransferase V

Xu, Y.Y.; Guan, D.Y.; Yang, M.; Wang, H.; Shen, Z.H. All-trans-retinoic acid intensifies endoplasmic reticulum stress in N-acetylglucosaminyltransferase V repressed human hepatocarcinoma cells by perturbing homocysteine metabolism (2010), J. Cell. Biochem., 109, 468-477.
Organisms: Homo sapiens
Expression: down-regulated (decreased expression after exogenous addition alltrans-retinoic acid)
Source tissue: H-7721 cell; hepatocyte
Cloning: transfection into 7721 cells
Names used: GnT-V; N-acetylglucosaminyltransferase V

Takahashi, N.; Yamamoto, E.; Ino, K.; Miyoshi, E.; Nagasaka, T.; Kajiyama, H.; Shibata, K.; Nawa, A.; Kikkawa, F. High expression of N-acetylglucosaminyltransferase V in mucinous tumors of the ovary (2009), Oncol. Rep., 22, 1027-1032.
Organisms: Homo sapiens
Function: physiological function involved in the malignant potential of mucinous ovarian cancer
Expression: high GnT-V expression correlated with FIGO surgical stage, strong immunostaining in mucinous adendocarcinoma additional information
Localisation: cytoplasm
Source tissue: epithelial ovarian cancer cell; ovary adenocarcinoma cell line
Molecular weight: 110000 Western blot
Names used: GnT-V; N-acetylglucosaminyltransferase V

Tian, H.; Miyoshi, E.; Kawaguchi, N.; Shaker, M.; Ito, Y.; Taniguchi, N.; Tsujimoto, M.; Matsuura, N. The implication of N-acetylglucosaminyltransferase V expression in gastric cancer (2008), Pathobiology, 75, 288-294.
Organisms: Homo sapiens
Source tissue: gastric cancer cell; gastric epithelium; gastric mucosa
Application: medicine (GnT-V expression correlated with a poor prognosis in gastric cancer patients due to metastases)
Names used: GnT-V; N-acetylglucosaminyltransferase V

Pinho, S.S.; Figueiredo, J.; Cabral, J.; Carvalho, S.; Dourado, J.; Magalhaes, A.; Gaertner, F.; Mendonca, A.M.; Isaji, T.; Gu, J.; Carneiro, F.; Seruca, R.; Taniguchi, N.; Reis, C.A. E-cadherin and adherens-junctions stability in gastric carcinoma: Functional implications of glycosyltransferases involving N-glycan branching biosynthesis, N-acetylglucosaminyltransferases III and V (2012), Biochim. Biophys. Acta, 1830, 2690-2700.
Organisms: Homo sapiens
Protein: MGAT5 (Q09328) (gene MGAT5)
Natural substrates and products: UDP-N-acetyl-D-glucosamine + 6-(2-[N-acetyl-beta-D-glucosaminyl]-alpha-D-mannosyl)-beta-D-mannosyl-R -> UDP + 6-(2,6-bis[N-acetyl-beta-D-glucosaminyl]-alpha-D-mannosyl)-beta-D-mannosyl-R
Function: malfunction (GnT-V overexpression induces an aberrant E-cadherin cellular localization and alters cell morphology, fibroblastoid cells exhibit a remarkable decrease of E-cadherin membranar expression with punctual E-cadherin staining in focal areas of cell-cell contacts); metabolism (existence of a bi-directional cross-talk between E-cadherin and two major N-glycan processing enzymes, N-acetylglucosaminyltransferase-III or -V (GnT-III or GnT-V). Molecular mechanisms underlying E-cadherin regulation in gastric cancer, overview); physiological function (GnT-V promotes the destabilization of E-cadherin at the cell membrane leading to its mislocalization and unstable adherens-junctions with impairment of cellcell adhesion. Role pf the enzyme GnT-V in E-cadherin-mediated tumor invasion. GnT-V catalyzes the addition of ?1,6 GlcNAc branching N-glycans and is associated to increased metastasis. E-cadherin is specifically modified with bisecting GlcNAc or beta1,6 GlcNAc branched structures)
Source tissue: epithelium; gastric carcinoma cell; MKN-45 cell
Variants: GnT-V overexpression induces an aberrant E-cadherin cellular localization and alters cell morphology, GnT-V increases the stability of the cadherin/catenin complex, GnT-V leads to a reduced intercellular adhesion of gastric cells, phenotype, overview
Cloning: gene MGAT5, quantitative real-time PCR enzyme expression analysis
Names used: GnT-V; N-acetylglucosaminyltransferase V